polyprenyl-phospho-N-acetylgalactosaminyl synthase
KEGG ortholog K22907
Symbol: ppgS

## Genes in model organisms
Mycobacterium tuberculosis H37Rv: Rv3631
